# Dictamnine <=> Skimmianine
KEGG reaction R08476

Equation:
Dictamnine <=> Skimmianine

Compounds:
  Dictamnine (C10660, C12H9NO2)
  Skimmianine (C10740, C14H13NO4)

Substrate-product pairs:
  Dictamnine / Skimmianine (RC02253)

Pathways:
  Biosynthesis of various alkaloids (map00996)

Comment:
  multi-step reaction
  incomplete reaction
